Pathway figure: Protein Arginine Methylation: An Emerging Modification in Cancer Immunity and Immunotherapy
Paper: Protein Arginine Methylation: An Emerging Modification in Cancer Immunity and Immunotherapy. Weijing Dai, et al. Front Immunol. 2022;13:865964. PMC9046588, F2
Possible Homo sapiens genes, matched automatically to the figure's text: MYC, ARG1, CD36, BCL6, IRF1, BCO1, GC

Caption: The functions of PRMTs in the cancer immune cycle. (A) During T lymphocyte proliferation and differentiation, the methylation of NFAT interacting protein NIP45 and the subsequent binding of PRMT1 to the NFAT transcriptional activation complex amplifies IL-4 production. Moreover, PRMT5 partially controls T cell signaling events, including AKT/mTOR, ERK1/2, NFAT, and NF-κB signaling by asymmetrically dimethylating Vav1 and promoting T cell proliferation and IL-2 production. (B) PRMT1 recruits RORγt to the IL-17 promoter and asymmetrically dimethylates histone 4 arginine 3 (H4R3me2a) to stabilize STAT3 activated by IL-6 rather than STAT5 activated by IL-2. This alleviates the inhibitory effects of STAT5 on the IL-17 promoter and promotes Th17 differentiation. Concomitantly, PRMT5 methylates the cholesterol biosynthesis regulator SREBP1 in T cells, promoting cholesterol biosynthesis enzymes to produce RORγt agonists, thereby promoting RORγt activity and driving Th17 differentiation gene expression. Besides cholesterol biosynthesis, PRMT5 directly modulates RORγt activation and promotes the glycolytic pathway by up-regulating Hif1a, which encodes HIF-1α. (C) c-Myc methylation by PRMT1 increases its binding capacity for p300 instead of HDAC1, and enhances c-Myc-p300 complex recruitment to PPARγ which triggers M2 transcription. Additionally, PRMT1 generates asymmetrically dimethylated histone H4 Arg3 (H4R3me2a) at the PPARγ promoter to ultimately promote M2 differentiation in response to IL4-STAT6 signaling. (D) CARM1 recruits p65 to the CXCL10 promoter and catalyzes H3R17me2a. CXCL10 and CXCL11 expression is triggered when PRMT5 symmetrically dimethylates p65 which increases p65 affinity for DNA. Conversely, PRMT1 asymmetrically dimethylates p65 which negatively regulates p65-DNA binding and transcriptional activity. (E) PRMT1 and PRMT5 mediate p65 arginine methylation functions differently on CXCL10 and CXCL11 induction. (F) The methylation of the NFAT cofactor protein NIP45, catalyzed by PRMT1, augments IFN-γ production and is followed by enhanced PD-L1 expression via IFNγ/JAK/STAT1 signaling. PRMT5 up-regulates PD-L1 via H3R2me2s on the STAT1 promoter and binds to an unknown transcription factor on the PD-L1 promoter. (G) PRMT5 interacts with complexes containing BCL6, encouraging BCL6-mediated transcriptional repression and allowing access to GC. While PRMT7 induces H4R3me1 and H4R3me2s at the BCL6 promoter, it represses BCL6 expression and limits GC formation. NFAT, nuclear factor of activated T cells; AKT/mTOR, protein kinase B/mammalian target of rapamycin; ERK, extracellular regulated protein kinases; NF-κB, nuclear factor kappa-B; RORγt, retinoid-related orphan receptor γt; STAT3, signal transducer and activator of transcription 3; STAT5, signal transducer and activator of transcription 5; SREBP1, sterol-regulatory element binding proteins; HDAC1, histone deacetylase 1; PPARγ, peroxisome proliferator-activated receptor; CXCL10, C-X-C motif chemokine ligand 10; CXCL11, C-X-C motif chemokine ligand 11; NIP45, NFAT-interacting protein 45; GC, Germinal center.
